Candidate Homo sapiens genes, from OCR of the figure and alias matching: CCND1, STAT3, CDK1

Caption: Schematic summary demonstrating the molecular mechanism of anti-ALR McAb inhibiting the proliferation of U266 cells. McAb, monoclonal antibody; ALR, augmenter of liver regeneration.
Paper: Blocking the short isoform of augmenter of liver regeneration inhibits proliferation of human multiple myeloma U266 cells via the MAPK/STAT3/cell cycle signaling pathway. Wenqi Huang, et al. Oncol Lett. 2021 Mar;21(3):197. PMC7816290, F10
Pathway figure: Schematic summary demonstrating the molecular mechanism of anti-ALR McAb inhibiting the proliferation of U266 cells
